3-amino-1,4-dimethyl-5H-pyrido(4,3-b)indole
Homo sapiens, Comparative Toxicogenomics Database, MeSH C019132

3-amino-1,4-dimethyl-5H-pyrido(4,3-b)indole results in decreased activity of protein:
- ABCG2, SLC22A1, SLC22A2, SLC22A3, SLC47A1, SLC47A2, SLCO1B1 (PMID 30189235)
- DDC (PMID 2243617)
- MAOA (PMID 3404091)

3-amino-1,4-dimethyl-5H-pyrido(4,3-b)indole results in increased expression of mRNA:
- CYP1A1, CYP1A2 (PMID 27644595)

3-amino-1,4-dimethyl-5H-pyrido(4,3-b)indole results in increased expression of protein:
- AHR (PMID 27644595)

3-amino-1,4-dimethyl-5H-pyrido(4,3-b)indole results in decreased stability of mRNA:
- CXCL8 (PMID 18281166)

3-amino-1,4-dimethyl-5H-pyrido(4,3-b)indole results in increased expression of protein modified form:
- H2AX (PMID 28160022)

Interactions in context:
- 3-amino-1,4-dimethyl-5H-pyrido(4,3-b)indole inhibits the reaction [Lipopolysaccharides results in increased expression of CXCL8 mRNA] (PMID 18281166)
- 3-amino-1,4-dimethyl-5H-pyrido(4,3-b)indole inhibits the reaction [Lipopolysaccharides results in increased expression of CXCL8 protein] (PMID 18281166)
- Dactinomycin promotes the reaction [3-amino-1,4-dimethyl-5H-pyrido(4,3-b)indole inhibits the reaction [Lipopolysaccharides results in increased expression of CXCL8]] (PMID 18281166)
- Ionomycin inhibits the reaction [3-amino-1,4-dimethyl-5H-pyrido(4,3-b)indole inhibits the reaction [Lipopolysaccharides results in increased expression of CXCL8 protein]] (PMID 18281166)
- CYP1A2 protein results in increased metabolism of and results in increased susceptibility to 3-amino-1,4-dimethyl-5H-pyrido(4,3-b)indole (PMID 28160022)
- 3-amino-1,4-dimethyl-5H-pyrido(4,3-b)indole inhibits the reaction [SLC22A1 protein results in increased import of 4-(4-(dimethylamino)styryl)-1-methylpyridinium iodide] (PMID 30189235)
- 3-amino-1,4-dimethyl-5H-pyrido(4,3-b)indole inhibits the reaction [SLC22A1 protein results in increased import of Tetraethylammonium] (PMID 30189235)
- 3-amino-1,4-dimethyl-5H-pyrido(4,3-b)indole inhibits the reaction [SLC22A2 protein results in increased import of 4-(4-(dimethylamino)styryl)-1-methylpyridinium iodide] (PMID 30189235)
- 3-amino-1,4-dimethyl-5H-pyrido(4,3-b)indole inhibits the reaction [SLC22A2 protein results in increased import of Tetraethylammonium] (PMID 30189235)
- 3-amino-1,4-dimethyl-5H-pyrido(4,3-b)indole inhibits the reaction [SLC22A3 protein results in increased import of 4-(4-(dimethylamino)styryl)-1-methylpyridinium iodide] (PMID 30189235)

Effects on cell and tissue processes:
- 3-amino-1,4-dimethyl-5H-pyrido(4,3-b)indole results in decreased cell growth, in HEK293 Cells (PMID 30189235)
- 3-amino-1,4-dimethyl-5H-pyrido(4,3-b)indole results in decreased cell population proliferation, in Hep G2 Cells (PMID 27644595)
- [aristolochic acid I affects cellular metabolic process] which results in decreased abundance of 3-amino-1,4-dimethyl-5H-pyrido(4,3-b)indole, in Kidney, Cell Line (PMID 33212167)
